Organism: Dictyoglomus turgidum (strain DSM 6724 / Z-1310)

Sub-pathway: dUMP from dCTP
Step 1 of 1: dCTP deaminase, dUMP-forming, gene dcd (Dtur_0052), UniProt B8DYK8, EC 3.5.4.30
  dCTP + 2 H2O = dUMP + NH4(+) + diphosphate [RHEA:19205]
  Function: Bifunctional enzyme that catalyzes both the deamination of dCTP to dUTP and the hydrolysis of dUTP to dUMP without releasing the toxic dUTP intermediate.
  Evidence for the pathway: by sequence model

Sub-pathway: dUMP from dCTP (dUTP route)
Step 2 of 2: Deoxyuridine 5'-triphosphate nucleotidohydrolase, gene dut (Dtur_0831), UniProt B8E029, EC 3.6.1.23
  dUTP + H2O = dUMP + diphosphate + H(+) [RHEA:10248]
  Cofactors: Mg(2+)
  Function: This enzyme is involved in nucleotide metabolism: it produces dUMP, the immediate precursor of thymidine nucleotides and it decreases the intracellular concentration of dUTP so that uracil cannot be incorporated into DNA.
  Evidence for the pathway: by sequence model

Pathway: dUMP biosynthesis (pyrimidine metabolism) in Dictyoglomus turgidum (strain DSM 6724 / Z-1310).
